7,8-dihydroneopterin triphosphate biosynthesis in Salmonella schwarzengrund (strain CVM19633)

Class: Cofactor biosynthesis

Sub-pathway: 7,8-dihydroneopterin triphosphate from GTP
Step 1 of 1: GTP cyclohydrolase 1, gene folE (SeSA_A2432), UniProt B4TNQ0, EC 3.5.4.16
  GTP + H2O = 7,8-dihydroneopterin 3'-triphosphate + formate + H(+) [RHEA:17473]
  Evidence for the pathway: by sequence model
